Air Pollutants (part 4 of 49)
Mus musculus, Comparative Toxicogenomics Database, MeSH D000393

- [Air Pollutants results in increased abundance of [Ozone co-treated with Soot]] which results in increased expression of ARHGEF16 mRNA (PMID 34911549)
- [Air Pollutants results in increased abundance of Ozone] which results in increased expression of ARHGEF16 mRNA (PMID 34911549)
- [Air Pollutants results in increased abundance of Particulate Matter] which results in increased expression of ARHGEF17 mRNA (PMID 32579111)
- [Air Pollutants results in increased abundance of [Ozone co-treated with Soot]] which results in decreased expression of ARHGEF3 mRNA (PMID 34911549)
- [Air Pollutants results in increased abundance of Particulate Matter] which results in increased expression of ARHGEF3 mRNA (PMID 36008994)
- [Air Pollutants results in increased abundance of Ozone] which results in decreased expression of ARHGEF37 mRNA (PMID 27106289)
- [Air Pollutants results in increased abundance of Soot] which results in increased expression of ARHGEF37 mRNA (PMID 34911549)
- [Air Pollutants results in increased abundance of [Ozone co-treated with Soot]] which results in decreased expression of ARHGEF38 mRNA (PMID 34911549)
- [Air Pollutants results in increased abundance of [Ozone co-treated with Soot]] which results in increased expression of ARHGEF39 mRNA (PMID 34911549)
- [Air Pollutants results in increased abundance of Ozone] which results in increased expression of ARHGEF39 mRNA (PMID 34911549)
- [Air Pollutants results in increased abundance of Particulate Matter] which results in decreased expression of ARHGEF7 mRNA (PMID 29883952)
- [Air Pollutants results in increased abundance of Ozone] which results in decreased expression of ARHGEF9 mRNA (PMID 27106289)
- [Air Pollutants results in increased abundance of Particulate Matter] which results in increased expression of ARID1B mRNA (PMID 32579111)
- [Air Pollutants results in increased abundance of Soot] which results in increased expression of ARID3A mRNA (PMID 34911549)
- [Air Pollutants results in increased abundance of [Ozone co-treated with Soot]] which results in decreased expression of ARID3B mRNA (PMID 34911549)
- [Air Pollutants results in increased abundance of Particulate Matter] which results in increased expression of ARID3C mRNA (PMID 29883952)
- [Air Pollutants results in increased abundance of Ozone] which results in decreased expression of ARID4A mRNA (PMID 27106289, 34911549)
- [Air Pollutants results in increased abundance of Particulate Matter] which results in increased expression of ARID5A mRNA (PMID 36008994)
- [Air Pollutants results in increased abundance of Soot] which results in increased expression of ARID5A mRNA (PMID 34911549)
- [Air Pollutants results in increased abundance of Particulate Matter] which results in increased expression of ARID5B mRNA (PMID 32579111)
- [Air Pollutants results in increased abundance of Ozone] which results in decreased expression of ARIH1 mRNA (PMID 27106289)
- [Air Pollutants results in increased abundance of Particulate Matter] which results in increased expression of ARK2C mRNA (PMID 32579111)
- [Air Pollutants results in increased abundance of [Ozone co-treated with Soot]] which results in increased expression of ARL11 mRNA (PMID 34911549)
- [Air Pollutants results in increased abundance of Ozone] which results in increased expression of ARL11 mRNA (PMID 34911549)
- [Air Pollutants results in increased abundance of Ozone] which results in increased expression of ARL14 mRNA (PMID 27106289)
- [Air Pollutants results in increased abundance of Ozone] which results in decreased expression of ARL4A mRNA (PMID 34911549)
- [Air Pollutants results in increased abundance of [Ozone co-treated with Soot]] which results in increased expression of ARL4C mRNA (PMID 34911549)
- [Air Pollutants results in increased abundance of Ozone] which results in increased expression of ARL4C mRNA (PMID 34911549)
- [Air Pollutants results in increased abundance of [Ozone co-treated with Soot]] which results in decreased expression of ARL4D mRNA (PMID 34911549)
- [Air Pollutants results in increased abundance of Ozone] which results in decreased expression of ARL4D mRNA (PMID 27106289, 34911549)
- [Air Pollutants results in increased abundance of Soot] which results in decreased expression of ARL4D mRNA (PMID 34911549)
- [Air Pollutants results in increased abundance of [Ozone co-treated with Soot]] which results in decreased expression of ARL5B mRNA (PMID 34911549)
- [Air Pollutants results in increased abundance of Ozone] which results in decreased expression of ARL5B mRNA (PMID 34911549)
- [Air Pollutants results in increased abundance of Particulate Matter] which results in decreased expression of ARL5B mRNA (PMID 29883952)
- [Air Pollutants results in increased abundance of [Ozone co-treated with Soot]] which results in decreased expression of ARL5C mRNA (PMID 34911549)
- [Air Pollutants results in increased abundance of Ozone] which results in decreased expression of ARL5C mRNA (PMID 34911549)
- [Air Pollutants results in increased abundance of [Ozone co-treated with Soot]] which results in increased expression of ARL6 mRNA (PMID 34911549)
- [Air Pollutants results in increased abundance of Particulate Matter] which results in decreased expression of ARL6IP1 mRNA (PMID 29883952)
- [Air Pollutants results in increased abundance of [Ozone co-treated with Soot]] which results in increased expression of ARMC3 mRNA (PMID 34911549)
- [Air Pollutants results in increased abundance of [Ozone co-treated with Soot]] which results in increased expression of ARMC9 mRNA (PMID 34911549)
- [Air Pollutants results in increased abundance of Particulate Matter] which results in increased expression of ARNT mRNA (PMID 32579111)
- [Air Pollutants results in increased abundance of [Ozone co-treated with Soot]] which results in increased expression of ARPC4 mRNA (PMID 34911549)
- [Air Pollutants results in increased abundance of Particulate Matter] which results in increased expression of ARPC5L mRNA (PMID 32579111)
- [Air Pollutants results in increased abundance of [Ozone co-treated with Soot]] which results in decreased expression of ARRB1 mRNA (PMID 34911549)
- [Air Pollutants results in increased abundance of [Ozone co-treated with Soot]] which results in decreased expression of ARRDC2 mRNA (PMID 34911549)
- [Air Pollutants results in increased abundance of Particulate Matter] which results in increased expression of ARRDC3 mRNA (PMID 32780721)
- [Air Pollutants results in increased abundance of [Ozone co-treated with Soot]] which results in decreased expression of ARRDC4 mRNA (PMID 34911549)
- [Air Pollutants results in increased abundance of Particulate Matter] which results in decreased expression of ARSB mRNA (PMID 36008994)
- [Air Pollutants results in increased abundance of Particulate Matter] which results in increased expression of ARSB mRNA (PMID 32579111)
- [Air Pollutants results in increased abundance of [Ozone co-treated with Soot]] which results in decreased expression of ART3 mRNA (PMID 34911549)
- [Air Pollutants results in increased abundance of Ozone] which results in decreased expression of ART3 mRNA (PMID 27106289, 34911549)
- [Air Pollutants results in increased abundance of Ozone] which results in decreased expression of ARXES2 mRNA (PMID 34911549)
- [Air Pollutants results in increased abundance of Ozone] which results in increased expression of ASAH1 mRNA (PMID 34911549)
- [Air Pollutants results in increased abundance of [Ozone co-treated with Soot]] which results in decreased expression of ASAP1 mRNA (PMID 34911549)
- [Air Pollutants results in increased abundance of [Ozone co-treated with Soot]] which results in decreased expression of ASAP2 mRNA (PMID 34911549)
- [Air Pollutants results in increased abundance of Particulate Matter] which results in increased expression of ASB1 mRNA (PMID 32579111)
- [Air Pollutants results in increased abundance of Ozone] which results in decreased expression of ASB2 mRNA (PMID 34911549)
- [Air Pollutants results in increased abundance of [Ozone co-treated with Soot]] which results in decreased expression of ASB4 mRNA (PMID 34911549)
- [Air Pollutants results in increased abundance of [Ozone co-treated with Soot]] which results in increased expression of ASF1B mRNA (PMID 34911549)
- [Air Pollutants results in increased abundance of Ozone] which results in increased expression of ASF1B mRNA (PMID 27106289, 34911549)
- [Air Pollutants results in increased abundance of Particulate Matter] which results in decreased expression of ASF1B mRNA (PMID 36008994)
- [Air Pollutants results in increased abundance of [Ozone co-treated with Soot]] which results in decreased expression of ASGR1 mRNA (PMID 34911549)
- [Air Pollutants results in increased abundance of Ozone] which results in decreased expression of ASGR1 mRNA (PMID 27106289, 34911549)
- [Air Pollutants results in increased abundance of Particulate Matter] which results in increased expression of ASIC1 mRNA (PMID 32579111)
- [Air Pollutants results in increased abundance of Particulate Matter] which results in increased expression of ASNS mRNA (PMID 32780721, 34356074)
- [Air Pollutants results in increased abundance of Ozone] which results in decreased expression of ASPA mRNA (PMID 27106289)
- [Air Pollutants results in increased abundance of Particulate Matter] which results in increased expression of ASPH mRNA (PMID 29883952)
- [Air Pollutants results in increased abundance of [Ozone co-treated with Soot]] which results in increased expression of ASPM mRNA (PMID 34911549)
- [Air Pollutants results in increased abundance of Ozone] which results in increased expression of ASPM mRNA (PMID 27106289, 34911549)
- [Air Pollutants results in increased abundance of Particulate Matter] which results in decreased expression of ASPM mRNA (PMID 36008994)
- [Air Pollutants results in increased abundance of Soot] which results in increased expression of ASPRV1 mRNA (PMID 34911549)
- [Air Pollutants results in increased abundance of [Ozone co-treated with Soot]] which results in increased expression of ASRGL1 mRNA (PMID 34911549)
- [Air Pollutants results in increased abundance of Particulate Matter] which results in increased expression of ASRGL1 mRNA (PMID 32579111)
- [Air Pollutants results in increased abundance of Particulate Matter] which results in increased expression of ASS1 mRNA (PMID 29883952)
- [Air Pollutants results in increased abundance of Ozone] which results in increased expression of ASTE1 mRNA (PMID 27106289)
- [Air Pollutants results in increased abundance of Ozone] which results in decreased expression of ASTL mRNA (PMID 27106289)
- [Air Pollutants results in increased abundance of [Ozone co-treated with Soot]] which results in decreased expression of ASTN2 mRNA (PMID 34911549)
- [Air Pollutants results in increased abundance of Ozone] which results in decreased expression of ASTN2 mRNA (PMID 34911549)
- [Air Pollutants results in increased abundance of Particulate Matter] which results in decreased expression of ASTX6 mRNA (PMID 29883952)
- [Air Pollutants results in increased abundance of Ozone] which results in increased expression of ATAD1 mRNA (PMID 34911549)
- [Air Pollutants results in increased abundance of Soot] which results in increased expression of ATAD1 mRNA (PMID 34911549)
- [Air Pollutants results in increased abundance of [Ozone co-treated with Soot]] which results in increased expression of ATAD2 mRNA (PMID 34911549)
- [Air Pollutants results in increased abundance of Ozone] which results in increased expression of ATAD2 mRNA (PMID 34911549)
- [Air Pollutants results in increased abundance of [Ozone co-treated with Soot]] which results in increased expression of ATAD5 mRNA (PMID 34911549)
- [Air Pollutants results in increased abundance of Ozone] which results in increased expression of ATAD5 mRNA (PMID 34911549)
- [Air Pollutants results in increased abundance of Particulate Matter] which results in increased expression of ATAT1 mRNA (PMID 32579111)
- [Air Pollutants results in increased abundance of Particulate Matter] which results in increased expression of ATCAY mRNA (PMID 32579111)
- [Air Pollutants results in increased abundance of Particulate Matter] which results in decreased expression of ATF1 mRNA (PMID 20932730)
- [Air Pollutants results in increased abundance of Particulate Matter] which results in decreased expression of ATF2 mRNA (PMID 20932730)
- [Air Pollutants results in increased abundance of Particulate Matter] which results in increased expression of ATF3 mRNA (PMID 36008994)
- [Air Pollutants results in increased abundance of Ozone] which results in decreased expression of ATF4 mRNA (PMID 34911549)
- [Air Pollutants results in increased abundance of Ozone] which results in decreased expression of ATF5 mRNA (PMID 34911549)
- [Air Pollutants results in increased abundance of Particulate Matter] which results in increased expression of ATF6 mRNA (PMID 29883952)
- [Air Pollutants results in increased abundance of Particulate Matter] which results in increased expression of ATG12 mRNA (PMID 32579111)
- [Air Pollutants results in increased abundance of Particulate Matter] which results in increased expression of ATG13 mRNA (PMID 32579111)
- [Air Pollutants results in increased abundance of [Ozone co-treated with Soot]] which results in decreased expression of ATG16L2 mRNA (PMID 34911549)
- [Air Pollutants results in increased abundance of Ozone] which results in decreased expression of ATG16L2 mRNA (PMID 34911549)
- [Air Pollutants results in increased abundance of Particulate Matter] which results in decreased expression of ATG2A mRNA (PMID 29883952)
- [Air Pollutants results in increased abundance of Particulate Matter] which results in increased expression of ATG2A mRNA (PMID 32579111)
- [Air Pollutants results in increased abundance of Particulate Matter] which results in increased expression of ATG5 mRNA (PMID 38705039)
- [Air Pollutants results in increased abundance of Particulate Matter] which results in increased expression of ATG5 protein (PMID 38705039)
- [Air Pollutants results in increased abundance of [Ozone co-treated with Soot]] which results in increased expression of ATG7 mRNA (PMID 34911549)
- [Air Pollutants results in increased abundance of Ozone] which results in increased expression of ATG7 mRNA (PMID 34911549)
- [Air Pollutants results in increased abundance of Particulate Matter] which results in increased expression of ATG7 protein (PMID 37858773)
- parthenolide inhibits the reaction [[Air Pollutants results in increased abundance of Particulate Matter] which results in increased expression of ATG7 protein] (PMID 37858773)
- [Air Pollutants results in increased abundance of Particulate Matter] which results in increased expression of ATG9A mRNA (PMID 32579111)
- [Air Pollutants results in increased abundance of Ozone] which results in increased expression of ATG9B mRNA (PMID 34911549)
- [Air Pollutants results in increased abundance of Particulate Matter] which results in increased expression of ATN1 mRNA (PMID 32579111)
- [Air Pollutants results in increased abundance of [Ozone co-treated with Soot]] which results in decreased expression of ATOH8 mRNA (PMID 34911549)
- [Air Pollutants results in increased abundance of Particulate Matter] which results in increased expression of ATP10A mRNA (PMID 34356074)
- [Air Pollutants results in increased abundance of Ozone] which results in increased expression of ATP11A mRNA (PMID 34911549)
- [Air Pollutants results in increased abundance of Particulate Matter] which results in increased expression of ATP11A mRNA (PMID 32579111)
- [Air Pollutants results in increased abundance of Ozone] which results in increased expression of ATP11B mRNA (PMID 34911549)
- [Air Pollutants results in increased abundance of Particulate Matter] which results in increased expression of ATP13A1 mRNA (PMID 32579111)
- [Air Pollutants results in increased abundance of Ozone] which results in increased expression of ATP13A5 mRNA (PMID 34911549)
- [Air Pollutants results in increased abundance of [Ozone co-treated with Soot]] which results in decreased expression of ATP1A2 mRNA (PMID 34911549)
- [Air Pollutants results in increased abundance of Particulate Matter] which results in increased expression of ATP1A3 mRNA (PMID 32579111)
- [Air Pollutants results in increased abundance of Particulate Matter] which results in increased expression of ATP1A4 mRNA (PMID 29883952)
- [Air Pollutants results in increased abundance of [Ozone co-treated with Soot]] which results in decreased expression of ATP1B2 mRNA (PMID 34911549)
- [Air Pollutants results in increased abundance of Particulate Matter] which results in increased expression of ATP1B3 mRNA (PMID 32579111)
- [Air Pollutants results in increased abundance of Ozone] which results in increased expression of ATP2A1 mRNA (PMID 27106289)
- [Air Pollutants results in increased abundance of Particulate Matter] which results in increased expression of ATP2A1 mRNA (PMID 32780721)
- [Air Pollutants results in increased abundance of Particulate Matter] which results in decreased expression of ATP2A2 mRNA (PMID 32780721)
- [Air Pollutants results in increased abundance of [Ozone co-treated with Soot]] which results in decreased expression of ATP2A3 mRNA (PMID 34911549)
- [Air Pollutants results in increased abundance of Ozone] which results in decreased expression of ATP2A3 mRNA (PMID 34911549)
- [Air Pollutants results in increased abundance of Particulate Matter] which results in increased expression of ATP2B4 mRNA (PMID 32579111)
- [Air Pollutants results in increased abundance of [Ozone co-treated with Soot]] which results in increased expression of ATP5F1E mRNA (PMID 34911549)
- [Air Pollutants results in increased abundance of [Ozone co-treated with Soot]] which results in increased expression of ATP5IF1 mRNA (PMID 34911549)
- [Air Pollutants results in increased abundance of [Ozone co-treated with Soot]] which results in increased expression of ATP5MC3 mRNA (PMID 34911549)
- [Air Pollutants results in increased abundance of Particulate Matter] which results in increased expression of ATP5MC3 mRNA (PMID 32579111)
- [Air Pollutants results in increased abundance of [Ozone co-treated with Soot]] which results in increased expression of ATP5ME mRNA (PMID 34911549)
- [Air Pollutants results in increased abundance of [Ozone co-treated with Soot]] which results in increased expression of ATP5MG mRNA (PMID 34911549)
- [Air Pollutants results in increased abundance of [Ozone co-treated with Soot]] which results in increased expression of ATP5MJ mRNA (PMID 34911549)
- [Air Pollutants results in increased abundance of [Ozone co-treated with Soot]] which results in increased expression of ATP5PB mRNA (PMID 34911549)
- [Air Pollutants results in increased abundance of Particulate Matter] which results in increased expression of ATP5PB mRNA (PMID 32579111)
- [Air Pollutants results in increased abundance of Particulate Matter] which results in increased expression of ATP6V0A1 mRNA (PMID 32579111)
- [Air Pollutants results in increased abundance of [Ozone co-treated with Soot]] which results in increased expression of ATP6V0D2 mRNA (PMID 34911549)
- [Air Pollutants results in increased abundance of Ozone] which results in increased expression of ATP6V0D2 mRNA (PMID 27106289, 34911549)
- [Air Pollutants results in increased abundance of Soot] which results in increased expression of ATP6V0D2 mRNA (PMID 34911549)
- [Air Pollutants results in increased abundance of Ozone] which results in decreased expression of ATP6V0E2 mRNA (PMID 34911549)
- [Air Pollutants results in increased abundance of Ozone] which results in decreased expression of ATP6V1C2 mRNA (PMID 34911549)
- [Air Pollutants results in increased abundance of Particulate Matter] which results in decreased expression of ATP6V1C2 mRNA (PMID 34356074)
- [Air Pollutants results in increased abundance of [Ozone co-treated with Soot]] which results in increased expression of ATP6V1G1 mRNA (PMID 34911549)
- [Air Pollutants results in increased abundance of [Ozone co-treated with Soot]] which results in increased expression of ATP6V1G3 mRNA (PMID 34911549)
- [Air Pollutants results in increased abundance of Ozone] which results in increased expression of ATP6V1G3 mRNA (PMID 27106289, 34911549)
- [Air Pollutants results in increased abundance of [Ozone co-treated with Soot]] which results in decreased expression of ATP7B mRNA (PMID 34911549)
- [Air Pollutants results in increased abundance of Ozone] which results in decreased expression of ATP7B mRNA (PMID 34911549)
- [Air Pollutants results in increased abundance of [Ozone co-treated with Soot]] which results in decreased expression of ATP8B4 mRNA (PMID 34911549)
- [Air Pollutants results in increased abundance of Soot] which results in increased expression of ATP8B4 mRNA (PMID 34911549)
- [Air Pollutants results in increased abundance of Particulate Matter] which results in increased expression of ATP9B mRNA (PMID 32579111)
- [Air Pollutants results in increased abundance of Ozone] which results in increased expression of ATR mRNA (PMID 27106289)
- [Air Pollutants results in increased abundance of Particulate Matter] which results in increased expression of ATXN2L mRNA (PMID 32579111)
- [Air Pollutants results in increased abundance of Particulate Matter] which results in increased expression of ATXN7L2 mRNA (PMID 32579111)
- [Air Pollutants results in increased abundance of [Ozone co-treated with Soot]] which results in increased expression of AUNIP mRNA (PMID 34911549)
- [Air Pollutants results in increased abundance of Ozone] which results in increased expression of AUNIP mRNA (PMID 34911549)
- [Air Pollutants results in increased abundance of [Ozone co-treated with Soot]] which results in increased expression of AURKA mRNA (PMID 34911549)
- [Air Pollutants results in increased abundance of Ozone] which results in increased expression of AURKA mRNA (PMID 27106289, 34911549)
- [Air Pollutants results in increased abundance of Particulate Matter] which results in decreased expression of AURKA mRNA (PMID 36008994)
- [Air Pollutants results in increased abundance of [Ozone co-treated with Soot]] which results in increased expression of AURKB mRNA (PMID 34911549)
- [Air Pollutants results in increased abundance of Ozone] which results in increased expression of AURKB mRNA (PMID 27106289, 34911549)
- [Air Pollutants results in increased abundance of Particulate Matter] which results in decreased expression of AURKB mRNA (PMID 36008994)
- [Air Pollutants results in increased abundance of Ozone] which results in decreased expression of AUTS2 mRNA (PMID 27106289)
- [Air Pollutants results in increased abundance of Particulate Matter] which results in increased expression of AUTS2 mRNA (PMID 32780721)
- [Air Pollutants results in increased abundance of Particulate Matter] which results in increased expression of AVIL mRNA (PMID 36008994)
- [Air Pollutants results in increased abundance of [Ozone co-treated with Soot]] which results in increased expression of AVPI1 mRNA (PMID 34911549)
- [Air Pollutants results in increased abundance of Particulate Matter] which results in decreased expression of AVPI1 mRNA (PMID 29883952)
- [Air Pollutants results in increased abundance of Particulate Matter] which results in increased expression of AVPR1A mRNA (PMID 29883952)
- [Air Pollutants results in increased abundance of Ozone] which results in decreased expression of AVPR1B mRNA (PMID 27106289)
- [Air Pollutants results in increased abundance of Particulate Matter] which results in decreased expression of AXDND1 mRNA (PMID 29883952)
- [Air Pollutants results in increased abundance of Particulate Matter] which results in increased expression of AXIN2 mRNA (PMID 32579111)
- [Air Pollutants results in increased abundance of Ozone] which results in increased expression of AXL mRNA (PMID 34911549)
- [Air Pollutants results in increased abundance of Particulate Matter] which results in increased expression of AXL mRNA (PMID 34356074)
- [Air Pollutants results in increased abundance of Ozone] which results in increased expression of AZIN1 mRNA (PMID 34911549)
- [Air Pollutants results in increased abundance of [Ozone co-treated with Soot]] which results in decreased expression of B3GALT2 mRNA (PMID 34911549)
- [Air Pollutants results in increased abundance of Particulate Matter] which results in increased expression of B3GAT1 mRNA (PMID 32579111)
- [Air Pollutants results in increased abundance of Soot] which results in increased expression of B3GNT7 mRNA (PMID 34911549)
- [Air Pollutants results in increased abundance of Particulate Matter] which results in increased expression of B4GALNT1 mRNA (PMID 32579111)
- [Air Pollutants results in increased abundance of Ozone] which results in decreased expression of B4GALT4 mRNA (PMID 34911549)
- [Air Pollutants results in increased abundance of Soot] which results in increased expression of B4GALT5 mRNA (PMID 34911549)
- [Air Pollutants results in increased abundance of [Ozone co-treated with Soot]] which results in increased expression of B9D1 mRNA (PMID 34911549)
- [Air Pollutants results in increased abundance of Ozone] which results in decreased expression of BACE2 mRNA (PMID 34911549)
- [Air Pollutants results in increased abundance of [Ozone co-treated with Soot]] which results in decreased expression of BACH2 mRNA (PMID 34911549)
- [Air Pollutants results in increased abundance of Particulate Matter] which results in increased expression of BAG1 mRNA (PMID 32579111)
- [Air Pollutants results in increased abundance of [Ozone co-treated with Soot]] which results in decreased expression of BAG5 mRNA (PMID 34911549)
- [Air Pollutants results in increased abundance of Particulate Matter] which results in increased expression of BAG6 mRNA (PMID 32579111)
- [Air Pollutants results in increased abundance of Particulate Matter] which results in increased expression of BAHCC1 mRNA (PMID 32579111)
- [Air Pollutants results in increased abundance of Particulate Matter] which results in increased expression of BAHD1 mRNA (PMID 32579111)
- [Air Pollutants results in increased abundance of Particulate Matter] which results in increased expression of BAIAP2 mRNA (PMID 32579111)
- [Air Pollutants results in increased abundance of [Ozone co-treated with Soot]] which results in decreased expression of BAIAP3 mRNA (PMID 34911549)
- [Air Pollutants results in increased abundance of Ozone] which results in decreased expression of BAIAP3 mRNA (PMID 34911549)
- [Air Pollutants results in increased abundance of [Ozone co-treated with Soot]] which results in increased expression of BAK1 mRNA (PMID 34911549)
- [Air Pollutants results in increased abundance of [Ozone co-treated with Soot]] which results in decreased expression of BAMBI mRNA (PMID 34911549)
- [Air Pollutants results in increased abundance of Ozone] which results in decreased expression of BAMBI mRNA (PMID 34911549)
- [Air Pollutants results in increased abundance of [Ozone co-treated with Soot]] which results in increased expression of BANF1 mRNA (PMID 34911549)
- [Air Pollutants results in increased abundance of Soot] which results in increased expression of BANP mRNA (PMID 34911549)
- [Air Pollutants results in increased abundance of [Ozone co-treated with Soot]] which results in increased expression of BARD1 mRNA (PMID 34911549)
- [Air Pollutants results in increased abundance of Ozone] which results in increased expression of BARD1 mRNA (PMID 34911549)
- [Air Pollutants results in increased abundance of Particulate Matter] which results in increased expression of BATF mRNA (PMID 36008994)
- [Air Pollutants results in increased abundance of Particulate Matter] which results in increased expression of BAX mRNA (PMID 38705039)
- [Air Pollutants results in increased abundance of Particulate Matter] which results in increased expression of BAX protein (PMID 29753072)
- PRKAA2 protein affects the reaction [[Air Pollutants results in increased abundance of Particulate Matter] which results in increased expression of BAX protein] (PMID 29753072)
- [Air Pollutants results in increased abundance of Particulate Matter] which results in increased expression of BAZ2A mRNA (PMID 32579111)
- [Air Pollutants results in increased abundance of Ozone] which results in increased expression of BBS1 mRNA (PMID 27106289)
- [Air Pollutants results in increased abundance of Ozone] which results in decreased expression of BBS2 mRNA (PMID 34911549)
- [Air Pollutants results in increased abundance of Soot] which results in decreased expression of BBS2 mRNA (PMID 34911549)
- [Air Pollutants results in increased abundance of [Ozone co-treated with Soot]] which results in increased expression of BBS5 mRNA (PMID 34911549)
- [Air Pollutants results in increased abundance of Particulate Matter] which results in increased expression of BCAP29 mRNA (PMID 32579111)
- [Air Pollutants results in increased abundance of [Ozone co-treated with Soot]] which results in increased expression of BCAS1 mRNA (PMID 34911549)
- [Air Pollutants results in increased abundance of Particulate Matter] which results in increased expression of BCAS1 mRNA (PMID 32579111)
- [Air Pollutants results in increased abundance of Ozone] which results in increased expression of BCAT1 mRNA (PMID 27106289)
- [Air Pollutants results in increased abundance of [Ozone co-treated with Soot]] which results in decreased expression of BCHE mRNA (PMID 34911549)
- [Air Pollutants results in increased abundance of [Ozone co-treated with Soot]] which results in decreased expression of BCKDHB mRNA (PMID 34911549)
